Organism: Mycoplasma genitalium G37
Source: MgenCyc 16.0

Pathway name: homolactic fermentation

Identifier: ANAEROFRUCAT_PWY
Pathway class: Pathway
